Enzyme: DYRK3
Organism: Homo sapiens
Modification: phosphorylation
Protein name: Dual specificity tyrosine-phosphorylation-regulated kinase 3

Substrates and sites (the sources may list a subunit or partner of the modifying enzyme):
AKT1S1: Thr246 [PhosphoSite, REACH, SIGNOR, Sparser; PMID 23415227]; Thr266 [HPRD, PhosphoSite, phosphoELM]
CREB1: Ser133 [HPRD, KEA, PhosphoSite, phosphoELM; PMID 11018520, 11160957, 11175347, 11698596, 11909979, 11969286, 12235136, 12356771, 15733869, 7958915, 8688081, 8887554, 9528766, 9687510, 9829964]
H3-3B: Thr46 [PhosphoSite]
NCOA3: Ser1330 [PhosphoSite, SIGNOR, Sparser; PMID 31066068]